# PIK3C3 (Phosphatidylinositol 3-kinase catalytic subunit type 3, Q8NEB9), Homo sapiens

Lipid metabolism enzyme curated in SwissLipids (SLP:000000904). Curated reactions: 1.

1. ATP + 1,2-diacyl-sn-glycero-3-phospho-1D-myo-inositol => ADP + H+ + 1,2-diacyl-sn-glycero-3-phospho-1D-myo-inositol-3-phosphate (RHEA:12710)